Organism: Homo sapiens
Type: enzyme
EC: 1.1.1.205
General function: Involved in catalytic activity
Specific function: Inosine 5'-phosphate + NAD(+) + H(2)O = xanthosine 5'-phosphate + NADH
Domains: IMPDH (PF00478), CBS (PF00571)

Associated metabolites:
Inosinic acid; Xanthylic acid; NAD; NADH; Water

Gene Ontology:
Function: imp dehydrogenase activity; oxidoreductase activity, acting on the ch-oh group of donors, nad or nadp as acceptor; oxidoreductase activity, acting on ch-oh group of donors; catalytic activity; oxidoreductase activity
Process: metabolic process; oxidation reduction

References:
PMID 12690205, PMID 12853948

Protein: Inosine-5'-monophosphate dehydrogenase (gene IMPDH1, UniProt A4D0Z6, HMDBP07408, locus 7q31.3-q32)